IGHV: pathway-derived functional interactions
Reactome functional interaction network. Organism: Homo sapiens.

- IGHV acts on [catalysis, same complex, shared input] VAV2, VAV3.
- IGHV acts on [catalysis] C2, C4A, C4B, GAB2, GRAP2, ITK, LAT, LAT2, LCP2, PRKCQ, RAC1, SHC1, TEC.
- IGHV acts on and is acted on by [activation, catalysis, same complex, shared input] C1QA, C1QB, C1QC.
- IGHV acts on and is acted on by [catalysis, same complex, shared input] BLNK, BTK, CD247, CD3G, CD79A, CD79B, FCGR1A, FCGR2A, FCGR3A, GRB2, IGHD, IGHG1, IGHG2, IGHG3, IGHG4, IGHM, IGHV1-2, IGKC, IGKV1-12, IGKV1-16, IGKV1-17, IGKV1-33, IGKV1-39, IGKV1-5, IGKV1D-12, IGKV1D-16, IGKV2-29, IGKV2-30, IGKV2D-28, IGKV2D-30, IGKV2D-40, IGKV3-11, IGKV3-15, IGKV3-20, IGKV3D-20, IGKV4-1, IGKV5-2, IGLC1, IGLC2, IGLC3, IGLC6, IGLC7, IGLV, IGLV1-40, IGLV1-44, IGLV1-47, IGLV1-51, IGLV2-11, IGLV2-14, IGLV2-23, IGLV2-8, IGLV3-1, IGLV3-19, IGLV3-21, IGLV3-25, IGLV3-27, IGLV6-57, IGLV7-43, NCK1, PLCG1, PLCG2, SH3KBP1, SOS1, V1-11, V1-13, V1-16, V1-20, V1-3, V1-5, V1-7, V1-9, V2-11, V2-15, V2-17, V2-19, V2-8, V3-2, V3-3, V3-4, V4-1, V4-2, V4-6, V5-1, V5-4, V5-6, VAV1.
- IGHV acts on and is acted on by [catalysis, shared input] IGHV1-46, IGHV1-69, IGHV2-5, IGHV2-70, IGHV3-11, IGHV3-13, IGHV3-23, IGHV3-30, IGHV3-33, IGHV3-48, IGHV3-53, IGHV3-7, IGHV3-9, IGHV4-34, IGHV4-39, IGHV4-59, IGHV7-81.
- IGHV inhibits (-) and is acted on by [catalysis, inhibition, same complex] LYN.
- IGHV inhibits (-) and is acted on by [catalysis, inhibition] BLK, FYN.
- IGHV is acted on by [activation] CRP.
- IGHV is acted on by [catalysis, inhibition, same complex, shared input] SYK.
- IGHV is acted on by [catalysis] FGR, HCK, SRC, YES1.
- IGHV is functionally linked, without direction, to [same complex, same reaction, shared input] CD22, PTPN6.
- IGHV is functionally linked, without direction, to [same complex, shared input] CRK, DOCK1, ELMO1, ELMO2, FCAMR, FCER1A, FCER1G, FCGR2B, IGLL1, MS4A2, PIK3CA, PIK3CB, PIK3R1, PIK3R2, SERPING1, VPREB1, VPREB3.
- IGHV is functionally linked, without direction, to [same complex] AMBP, C1R, C1S, IGHA1, IGHA2, IGHE, JCHAIN.
- IGHV is functionally linked, without direction, to [shared input] ACTR2, ACTR3, ARPC1A, ARPC1B, ARPC2, ARPC3, ARPC4, ARPC5, MYH2, MYO1C.